Pathway figure: Toll-like receptor (TLR) signaling pathways
Paper: Toll-Like Receptor 2 at the Crossroad between Cancer Cells, the Immune System, and the Microbiota. Antonino Di Lorenzo, et al. Int J Mol Sci. 2020 Dec;21(24):9418. PMC7763461, Figure 1
Candidate Homo sapiens genes, from OCR of the figure and alias matching: TLR1, TLR2, TLR6, TLR5, TLR4, TLR8, TLR7, TLR3, TLR9, IRAK4, IRAK1, IRAK2, TRAF6, MYD88, TAB2, TRAF3, TAB1, IRF7, IRF3, IL1B

Caption: Toll-like receptor (TLR) signaling pathways. Schematic representation of TLR cellular location and their signaling pathways. TLR2, together with TLR1, TLR4, TLR5, and TLR6, is expressed on the external cellular membrane allowing the recognition of extracellular pathogen-associated molecular patterns (PAMPs)/damage-associated molecular patterns (DAMPs), while TLR3, TLR7, TLR8, and TLR9 are located in endosomal compartments where they bind nucleic acids. All the TLRs utilize the myeloid differentiation primary response protein 88 (MyD88) pathway except for TLR3, whose signaling depends on the TIR domain containing adaptor inducing IFN-β (TRIF) pathway. As indicated by the red arrows, TLR2 dimers activate the canonical MyD88-dependent pathway that, through the recruitment of the IL-1 receptor-associated kinase (IRAK) complex and TNF receptor associated factors (TRAF)6, leads to the activation of nuclear factor kappa-light-chain-enhancer of activated B cells (NF-κB), mitogen-activated protein kinase (MAPK), and activating protein-1 (AP-1), with the consequent induction of pro-inflammatory cytokine production. Intracellular TLRs are mainly involved in the type I interferon response. TLR7, TLR8, and TLR9 activate interferon regulatory factor 7 (IRF7) through the recruitment of IRAK and TRAF6. Since their signaling is initiated by MyD88, they can also activate the canonical pathway described above. Instead, the TRIF-dependent pathway, used by TLR3, or in some cases also by TLR4, leads to the activation of TRAF3 and consequently of IRF3, resulting in the induction of type I interferon (IFN) production. All arrows indicate activation: red arrows indicate the TLR2 signaling pathway, black and dashed arrows indicate all the other signaling pathways. Created with BioRender.com.
